Altered, white brain matter
Key event 2108, AOP-Wiki

Level of organisation: Tissue
Upstream events: Hypomyelination; Decrease of neuronal network function
Downstream events: Impairment, Learning and memory; Locomotor function. Impaired

Part of:
- Thyroid hormone antagonism leading to impaired oligodendrocyte maturation during development and subsequent decreased cognition (AOP 485, as key event)
- Unknown MIE altering cholesterol metabolism leading to decreased cognition (AOP 487, as key event)
- Increased reactive oxygen species production leading to decreased cognitive function (AOP 488, as key event)
- Inhibition of voltage-gated sodium channels leading to decreased cognition (AOP 489, as key event)
- Reduced oligodendrocyte differentiation during neurodevelopment leading to impaired learning and memory (AOP 525, as key event)
- Decreased thyroid hormone levels in the brain regulated via transport, metabolism and TR activation leading to decreased cognition and motor function (AOP 610, as key event)